Organism: Escherichia coli O157:H7

Member: Galactokinase, gene galK (Z0927), UniProt P0A6T4, EC 2.7.1.6
  alpha-D-galactose + ATP = alpha-D-galactose 1-phosphate + ADP + H(+) [RHEA:13553]
  Location: Cytoplasm
  Function: Catalyzes the transfer of the gamma-phosphate of ATP to D-galactose to form alpha-D-galactose-1-phosphate (Gal-1-P).
  Evidence for the pathway: by sequence model

Pathway: galactose metabolism (carbohydrate metabolism) in Escherichia coli O157:H7.
